Transport systems of one family in the Transporter Classification Database ().

Protein: WP_232476049.1

Protein: WP_260929553.1

Protein: T0K613

This is Family 1.M.21 (TC 1.M.21).